Source: MetaCyc pathway diagram

Processes:
1. (S)-reticuline + O2 + a reduced [NADPH-hemoprotein reductase] => 1,2-dehydroreticuline + 2 H2O + an oxidized [NADPH-hemoprotein reductase]
   catalysed by: STORR; CYP82 [vesicle]
2. NADPH + H+ + 1,2-dehydroreticuline => NADP+ + (R)-reticuline
3. H+ + NADPH + O2 + (R)-reticuline => NADP+ + salutaridine + 2 H2O
   catalysed by: salutaridine synthase (inhibited by ancymidol, CO, prochloraz, menadione)
4. salutaridine + H+ + NADPH <=> salutaridinol + NADP+
   catalysed by: salutaridine oxidoreductase
5. salutaridinol + acetyl-CoA => coenzyme A + 7-O-acetylsalutaridinol
   catalysed by: salutaridinol-7-O-acetyltransferase (inhibited by thebaine, o-phenanthroline, diethyldithiocarbamate, Cu2+, Cd2+, Zn2+, 8-hydroxyquinoline, codeinone, salutaridine)
6. 7-O-acetylsalutaridinol => H+ + thebaine + acetate
7. 2-oxoglutarate + O2 + thebaine => CO2 + neopinone + formaldehyde + succinate
   catalysed by: thebaine 6-O-demethylase
8. neopinone => codeinone
9. codeinone + NADPH + H+ <=> codeine + NADP+
   catalysed by: codeinone reductase
10. 2-oxoglutarate + codeine + O2 => formaldehyde + succinate + morphine + CO2
   catalysed by: codeine O-demethylase
11. O2 + thebaine + 2-oxoglutarate => succinate + oripavine + CO2 + formaldehyde
   catalysed by: codeine O-demethylase
12. oripavine + 2-oxoglutarate + O2 => formaldehyde + morphinone + succinate + CO2
   catalysed by: thebaine 6-O-demethylase
13. H+ + morphinone + NAD(P)H <=> NAD(P)+ + morphine
   catalysed by: codeinone reductase

This is the pathway morphine biosynthesis

Identifier: PWY-5270
